Module M17: steroid biosynthetic process
Mycobacterium tuberculosis H37Rv, Abasy Atlas

Enriched processes: steroid biosynthetic process (GO:0006694, q = 1.0e-02); cholesterol catabolic process (GO:0006707, q = 9.9e-05)
Method: natural decomposition of the regulatory network into locally independent modules

Genes:
- Rv0681: transcriptional regulator
- Rv3531c: hypothetical protein
- cyp125: steroid C26-monooxygenase
- fadA5: acetyl-CoA acetyltransferase FadA
- hmp: 3-ketosteroid-9-alpha-hydroxylase reductase subunit
- hsaA: flavin-dependent monooxygenase oxygenase subunit HsaA
- ppe61: PPE family protein PPE61
